Left side:
- menadione: CHEBI:28869; formula C11H8O2, charge 0; SMILES CC1=CC(=O)c2ccccc2C1=O
- NADH [NADH(2−)]: CHEBI:57945; formula C21H27N7O14P2, charge -2; SMILES NC(=O)C1=CN([C@@H]2O[C@H](COP(=O)([O-])OP(=O)([O-])OC[C@H]3O[C@@H](n4cnc5c(N)ncnc54)[C@H](O)[C@@H]3O)[C@@H](O)[C@H]2O)C=CC1
- H(+) [hydron]: CHEBI:15378; formula H, charge 1; SMILES [H+]
Right side:
- menadiol: CHEBI:6746; formula C11H10O2, charge 0; SMILES Cc1cc(O)c2ccccc2c1O
- NAD(+) [NAD(1−)]: CHEBI:57540; formula C21H26N7O14P2, charge -1; SMILES NC(=O)c1ccc[n+]([C@@H]2O[C@H](COP(=O)([O-])OP(=O)([O-])OC[C@H]3O[C@@H](n4cnc5c(N)ncnc54)[C@H](O)[C@@H]3O)[C@@H](O)[C@H]2O)c1
Reaction SMILES (left to right): CC1=CC(=O)C2=C(C=CC=C2)C1=O.NC(=O)C1=CN([C@@H]2O[C@H](COP(=O)([O-])OP(=O)([O-])OC[C@H]3O[C@@H](N4C=NC5=C4N=CN=C5N)[C@H](O)[C@@H]3O)[C@@H](O)[C@H]2O)C=CC1.[H+]>>CC1=CC(O)=C2C=CC=CC2=C1O.NC(=O)C1=CC=C[N+]([C@@H]2O[C@H](COP(=O)([O-])OP(=O)([O-])OC[C@H]3O[C@@H](N4C=NC5=C4N=CN=C5N)[C@H](O)[C@@H]3O)[C@@H](O)[C@H]2O)=C1
Status: approved, chemically balanced.

Enzymes curated in Swiss-Prot (8 proteins, 6 organisms):
- Homo sapiens (Human): NQO1, NAD(P)H dehydrogenase [quinone] 1 (P15559; physiological direction left-to-right; experimental; PMID:8999809); AIFM2, Ferroptosis suppressor protein 1 (Q9BRQ8; physiological direction left-to-right; experimental; PMID:35922516)
- Mus musculus (Mouse): Nqo1, NAD(P)H dehydrogenase [quinone] 1 (Q64669; physiological direction left-to-right; experimental; PMID:8999809); Aifm2, Ferroptosis suppressor protein 1 (Q8BUE4; physiological direction left-to-right; by similarity)
- Rattus norvegicus (Rat): Nqo1, NAD(P)H dehydrogenase [quinone] 1 (P05982; physiological direction left-to-right; experimental; PMID:8999809)
- Bos taurus (Bovine): AIFM2, Ferroptosis suppressor protein 1 (A5PJM4; physiological direction left-to-right; by similarity)
- Cavia porcellus (Guinea pig): NQO1, NAD(P)H dehydrogenase [quinone] 1 (Q8CHK7; physiological direction left-to-right; by similarity)
- Pongo abelii (Sumatran orangutan) (Pongo pygmaeus abelii): NQO1, NAD(P)H dehydrogenase [quinone] 1 (Q5RD31; physiological direction left-to-right; by similarity)

Literature: PMID:35922516, PMID:8999809

These participants make up RHEA:69695: menadione + NADH + H(+) = menadiol + NAD(+)
Gene Ontology function: GO:0050136 NADH dehydrogenase (quinone) (non-electrogenic) activity
Cross-references: EcoCyc NADH-DEHYDROGENASE-QUINONE-RXN; MetaCyc NADH-DEHYDROGENASE-QUINONE-RXN
Specific form of: a quinone + NADH + H(+) = a quinol + NAD(+) (RHEA:46160)
